membrane-associated guanylate kinase-related
KEGG ortholog K06112
Symbol: MAGI3

## Pathways
* Rap1 signaling pathway (map04015)

## Genes in model organisms
* Homo sapiens (human): MAGI3
* Mus musculus (house mouse): Magi3
* Rattus norvegicus (rat): Magi3
* Danio rerio (zebrafish): magi3a, magi3b

## References
* Adamsky K et al. Junctional protein MAGI-3 interacts with receptor tyrosine phosphatase beta (RPTP beta) and tyrosine-phosphorylated proteins. J Cell Sci 116:1279-89 (2003) PMID:12615970
